[histone H3]-lysine36 N-dimethyltransferase SETMAR
KEGG ortholog K11433
Symbol: SETMAR
EC: 2.1.1.357

## Reactions catalysed
* Protein lysine + S-Adenosyl-L-methionine <=> Protein N6-methyl-L-lysine + S-Adenosyl-L-homocysteine (R03875)
* S-Adenosyl-L-methionine + Protein N6-methyl-L-lysine <=> S-Adenosyl-L-homocysteine + Protein N6,N6-dimethyl-L-lysine (R04866)

## Pathways
* Lysine degradation (map00310)
* Metabolic pathways (map01100)

## Functional classification
* KEGG Orthology (KO) > Brite Hierarchies > Protein families: genetic information processing > Chromosome and associated proteins
* Enzymes > 2. Transferases > 2.1  Transferring one-carbon groups > 2.1.1  Methyltransferases > 2.1.1.357  [histone H3]-lysine36 N-dimethyltransferase
* Chromosome and associated proteins > Eukaryotic type > Histone modification proteins > HMTs (histone methyltransferases) > HKMTs (histone lysine methyltransferases)

## Genes in model organisms
* Homo sapiens (human): SETMAR
* Mus musculus (house mouse): Setmar
* Drosophila melanogaster (fruit fly): CG4565
* Caenorhabditis elegans (nematode): set-23
* Arabidopsis thaliana (thale cress): SDG20
* Rattus norvegicus (rat): Setmar
* Danio rerio (zebrafish): setmar

## Cross-references
* GO: 0046975

## References
* Miskey C et al. The ancient mariner sails again: transposition of the human Hsmar1 element by a reconstructed transposase and activities of the SETMAR protein on transposon ends. Mol Cell Biol 27:4589-600 (2007) doi:10.1128/MCB.02027-06
